# 6-[[5-fluoro-2-(3,4,5-trimethoxyanilino)-4-pyrimidinyl]amino]-2,2-dimethyl-4H-pyrido[3,2-b][1,4]oxazin-3-one
Type: chemical
Organism: Homo sapiens
Identifier: CHEBI:91348

Targets:
6-[[5-fluoro-2-(3,4,5-trimethoxyanilino)-4-pyrimidinyl]amino]-2,2-dimethyl-4H-pyrido[3,2-b][1,4]oxazin-3-one (chemical) down-regulates the activity of FLT3 by chemical inhibition. PMID 22037378
6-[[5-fluoro-2-(3,4,5-trimethoxyanilino)-4-pyrimidinyl]amino]-2,2-dimethyl-4H-pyrido[3,2-b][1,4]oxazin-3-one (chemical) down-regulates the activity of SYK by chemical inhibition. PMID 22037378